Pathway figure: Signal transduction pathways involved in initiation of sexual development in pathogenic Cryptococcus species, as well as environmental factors that influence this process
Paper: The evolution of sexual reproduction and mating-type locus: links to pathogenesis of Cryptococcus human pathogenic fungi. Sheng Sun, et al. Annu Rev Genet. ;53:417-444. PMC7025156, F1
Automatic matches of the figure's words to Homo sapiens gene names (unchecked): GPHA2, ZNF3, STK24, TNFSF14, PAK5, PAK1, PAK2, PAK3, PAK4, PAK6, MAP2K3, MAP2K6, MAP2K7, MAP2K5, MAP2K4, ZNF2, RNF20, MAPK14, MAPK3, MAPK8, MAPK11, MAPK13, MAPK12, MAPK1, MAPK9, MAPK10, MAK

Caption: The various environmental cues that can either stimulate or repress mating are in the blue shaded box to the left. Schematic depicts the signaling pathway that is initiated when pheromone binds to the Ste3 GPCR. An identical signaling pathway is controlled by the constitutively activated pheromone-like receptor Cpr2. Following GPCR activation, signaling proceeds through a mitogen-activated protein kinase (MAPK) cascade, which activates the key high-mobility transcription factor Mat2. Mat2 signals in concert with other transcription factors and also directly binds the pheromone response element (PRE), initiating transcription of the pheromone-encoding gene MFa/α, and also STE3a/α, SXI1α, SXI2a, GPA2, GPA3, as well as many other genes (). In addition to signaling mediated by the Mat2 transcription factor, pheromone-response genes are upregulated in response to signaling from the transcription factor Znf3.
